Organism: Yersinia pestis bv. Antiqua (strain Angola)

Member: D-alanine--D-alanine ligase, gene ddl (YpAngola_A2916), UniProt A9R122, EC 6.3.2.4
  2 D-alanine + ATP = D-alanyl-D-alanine + ADP + phosphate + H(+) [RHEA:11224]
  Cofactors: Mg(2+), Mn(2+)
  Location: Cytoplasm
  Function: Cell wall formation.
  Evidence for the pathway: by sequence model
Member: Phospho-N-acetylmuramoyl-pentapeptide-transferase, gene mraY (YpAngola_A2921), UniProt A9R127, EC 2.7.8.13
  UDP-N-acetyl-alpha-D-muramoyl-L-alanyl-gamma-D-glutamyl-meso-2,6-diaminopimeloyl-D-alanyl-D-alanine + di-trans,octa-cis-undecaprenyl phosphate = di-trans,octa-cis-undecaprenyl diphospho-N-acetyl-alpha-D-muramoyl-L-alanyl-D-glutamyl-meso-2,6-diaminopimeloyl-D-alanyl-D-alanine + UMP [RHEA:28386]
  Cofactors: Mg(2+)
  Location: Cell inner membrane; Multi-pass membrane protein
  Evidence for the pathway: by sequence model
Member: Biosynthetic peptidoglycan transglycosylase, gene mtgA (YpAngola_A1124), UniProt A9R1R0, EC 2.4.99.28
  [GlcNAc-(1->4)-Mur2Ac(oyl-L-Ala-gamma-D-Glu-L-Lys-D-Ala-D-Ala)](n)-di-trans,octa-cis-undecaprenyl diphosphate + beta-D-GlcNAc-(1->4)-Mur2Ac(oyl-L-Ala-gamma-D-Glu-L-Lys-D-Ala-D-Ala)-di-trans,octa-cis-undecaprenyl diphosphate = [GlcNAc-(1->4)-Mur2Ac(oyl-L-Ala-gamma-D-Glu-L-Lys-D-Ala-D-Ala)](n+1)-di-trans,octa-cis-undecaprenyl diphosphate + di-trans,octa-cis-undecaprenyl diphosphate + H(+) [RHEA:23708]
  Location: Cell inner membrane; Single-pass membrane protein
  Function: Peptidoglycan polymerase that catalyzes glycan chain elongation from lipid-linked precursors.
  Evidence for the pathway: by sequence model
Member: UDP-N-acetylglucosamine 1-carboxyvinyltransferase, gene murA (YpAngola_A1140), UniProt A9R1S6, EC 2.5.1.7
  phosphoenolpyruvate + UDP-N-acetyl-alpha-D-glucosamine = UDP-N-acetyl-3-O-(1-carboxyvinyl)-alpha-D-glucosamine + phosphate [RHEA:18681]
  Location: Cytoplasm
  Function: Cell wall formation. Adds enolpyruvyl to UDP-N-acetylglucosamine.
  Evidence for the pathway: by sequence model
Member: UDP-N-acetylglucosamine--N-acetylmuramyl-(pentapeptide) pyrophosphoryl-undecaprenol N-acetylglucosamine transferase, gene murG (YpAngola_A2918), UniProt A9R124, EC 2.4.1.227
  di-trans,octa-cis-undecaprenyl diphospho-N-acetyl-alpha-D-muramoyl-L-alanyl-D-glutamyl-meso-2,6-diaminopimeloyl-D-alanyl-D-alanine + UDP-N-acetyl-alpha-D-glucosamine = di-trans,octa-cis-undecaprenyl diphospho-[N-acetyl-alpha-D-glucosaminyl-(1->4)]-N-acetyl-alpha-D-muramoyl-L-alanyl-D-glutamyl-meso-2,6-diaminopimeloyl-D-alanyl-D-alanine + UDP + H(+) [RHEA:31227]
  Location: Cell inner membrane; Peripheral membrane protein; Cytoplasmic side
  Function: Cell wall formation. Catalyzes the transfer of a GlcNAc subunit on undecaprenyl-pyrophosphoryl-MurNAc-pentapeptide (lipid intermediate I) to form undecaprenyl-pyrophosphoryl-MurNAc-(pentapeptide)GlcNAc (lipid intermediate II).
  Evidence for the pathway: by sequence model

Pathway: peptidoglycan biosynthesis (cell wall biogenesis) in Yersinia pestis bv. Antiqua (strain Angola).
